Possible Homo sapiens genes, matched automatically to the figure's text: TLR2, RAC1, TOLLIP, TIRAP, TLR6, FADD, LBP, CD14, TAB2, TRAF6, TLR4, CD40, CD6, PDC, IRAK4, IRF7, CPO, CTSK, TLR9, IRF3, TRAF3, TLR3, STAM, IRF9, GFAP, MTOR

Caption: Allobathynella bangokensis transcripts coding for the corresponding enzymes of the A) Toll-like receptor and B) JAK-STAT signaling pathways from the KEGG database. The annotated enzymes are shown in pink boxes.
Paper: First Insights into the Subterranean Crustacean Bathynellacea Transcriptome: Transcriptionally Reduced Opsin Repertoire and Evidence of Conserved Homeostasis Regulatory Mechanisms. Bo-Mi Kim, et al. PLoS One. 2017;12(1):e0170424. PMC5249073, F4
Pathway figure: First Insights into the Subterranean Crustacean Bathynellacea Transcriptome: Transcriptionally Reduced Opsin Repertoire and Evidence of Conserved Homeostasis Regulatory Mechanisms
